The Treponema Porin (T-Por) Family (TC 1.B.45)
==============================================

Transporter Classification Database family. Class 1: Channels/Pores; subclass 1.B: β-Barrel Porins.

Treponema pallidum and T. denticola each possesses an outer membrane protein that is probably a porin. The protein in T. pallidum is TP0453 and is 287 aas. This protein, when inserted into artificial bilayers, confers enhanced permeability to the membrane (Hazlett et al., 2005). The authors suggested that this protein lacks extensive β-sheet structure and that it is a lipoprotein with an amphipathic polypeptide containing multiple membrane inserting, amphipathic α-helices. Insertion of the non-lipidated protein into artificial membranes resulted in bilayer destabilization and enhanced permeability. TP0453 is probably a novel type of bacterial outer membrane protein which may render the T. pallidum outer membrane permeable to nutrients while remaining inaccessible to antibody (Hazlett et al. 2005). More recently, the 3-d structure of TP0453 has been solved (3K8G - J; Luthra et al. 2011). TP0453, the only lipoprotein associated with the inner leaflet of the Tp OM. Whereas polypeptides of other treponemal lipoproteins are hydrophilic, non-lipidated TP0453 can integrate into membranes, a property attributed to its multiple amphipathic helices (AHs). Membrane integration was found to increase membrane permeability, suggesting it is a porin. The crystal structure consists of an α/β/α-fold and includes five stably folded AHs. In high concentrations of detergent, TP0453 transitions from a closed to open conformation by lateral movement of two groups of AHs, exposing a large hydrophobic cavity. Two adjacent AHs are critical for membrane sensing/integration. TP0453 increased efflux of fluorophore only at acidic pH. One AH critical for membrane sensing/insertion also forms a dimeric interface. Based in part on structural dynamics and comparison with Mycobacterium tuberculosis lipoproteins LprG and LppX, TP0453 probably functions as a carrier of lipids, glycolipids, and/or derivatives during OM biogenesis (Luthra et al. 2011).